Regulated entity: SIAH1
Type: protein
Organism: Homo sapiens
Identifier: Q8IUQ4
Protein name: E3 ubiquitin-protein ligase SIAH1

Curated causal relations that act on it:
- PKD1 (Polycystin-1) up-regulates the activity of SIAH1 by binding.
  Evidence (PMID 23001567; Homo sapiens, HEK-293 cell): Full-length PC1 bound, stabilized and colocalized with Jade-1 and inhibited Jade-1 ubiquitination. Jade-1 ubiquitination was mediated by Siah-1, an E3 ligase that binds PC1.
- TP53 (Cellular tumor antigen p53) increases the expression of SIAH1 by transcriptional regulation.
  Evidence (PMID 20181957; Homo sapiens, HEK-293 cell): P53 directly induces the expression of Siah-1 and in turn formation of a unique SCF-like complex (SCF(TBL1)) comprised of Siah-1, Siah-1-interacting protein (SIP), Skp1, transducin β-like 1 (TBL1), and APC
  Evidence (PMID 14985507; Homo sapiens): Northern blot analysis with a specific probe demonstrates an increase in siah-1b transcription on activation of endogenous and inducible exogenous p53. To explore whether this effect is directly mediated by p53 we analyzed 20 kb of chromosome x dna, containing the siah-1b locus. A p53-binding site was identified in the siah-1b promoter, located at nucleotides -2155/-2103 relative to the translational start site.
- Ub:E2 (complex: E2 conjugating enzyme, Ubiquitin) up-regulates the activity of SIAH1 by ubiquitination.
  Evidence (PMID 34199813; Homo sapiens): The ubiquitination process is mediated sequentially by three classes of enzymes consisting of a Ub-activating enzyme E1, a Ub-conjugating enzyme E2, and a Ub ligase E3. Ub is first activated by E1 in an adenosine 5′-triphosphate (ATP)-dependent manner t
- ATM (Serine-protein kinase ATM) down-regulates SIAH1 by phosphorylation at Ser19 (GTSKCPPsQRVPALT).
  Evidence (PMID 18536714; Homo sapiens): Disruption of the hipk2-siah-1 complex is mediated by the atm/atr pathway and involves atm/atr-dependent phosphorylation of siah-1 at ser 19.
- ATR (Serine/threonine-protein kinase ATR) down-regulates the activity of SIAH1 by phosphorylation at Ser19 (GTSKCPPsQRVPALT).
  Evidence (PMID 18536714; Homo sapiens, HEK-293T cell): We have also demonstrated that DNA damage triggers disruption of the HIPK2-Siah-1 complex, resulting in HIPK2 stabilization and activation. Disruption of the HIPK2-Siah-1 complex is mediated by the ATM/ATR pathway and involves ATM/ATR-dependent phosphorylation of Siah-1 at Ser 19.